nog2 (ZFIN:ZDB-GENE-991206-14)
GO-CAM causal activity model. Organism: Danio rerio.

Annotated activities:
- nog2 acts causally upstream of or within negative regulation of BMP signaling pathway [PMID 10491267]
- nog2 has no recorded molecular function [GO_REF:0000015]